RHEA:80063: (R)-lactaldehyde + 3-hydroxypyruvate = (3S,4S,5R)-3,4,5-trihydroxy-2-oxohexanoate

Left side:
- (R)-lactaldehyde: CHEBI:17167; formula C3H6O2, charge 0; SMILES C[C@@H](O)C=O
- 3-hydroxypyruvate: CHEBI:17180; formula C3H3O4, charge -1; SMILES O=C([O-])C(=O)CO
Right side:
- (3S,4S,5R)-3,4,5-trihydroxy-2-oxohexanoate: CHEBI:231436; formula C6H9O6, charge -1; SMILES C[C@@H](O)[C@H](O)[C@H](O)C(=O)C(=O)[O-]
Reaction SMILES (left to right): [H]C(=O)[C@@H](C)O.O=C([O-])C(=O)CO>>C[C@@H](O)[C@H](O)[C@H](O)C(=O)C(=O)[O-]
Status: approved, chemically balanced.
Comment: Published in: DOI=10.1039/C6GC02652D de Berardinis V., Guerard-Helaine C., Darii E., Bastard K., Helaine V., Mariage A., Petit J.-L., Poupard N., Sanchez-Moreno I., Stam M., Gefflaut T., Salanoubat M., Lemaire M. Expanding the reaction space of aldolases using hydroxypyruvate as a nucleophilic substrate Green Chem. 19:519-526 (2017)

Enzymes curated in Swiss-Prot (1 proteins, 1 organisms):
- Rhizorhabdus wittichii (strain DSM 6014 / CCUG 31198 / JCM 15750 / NBRC 105917 / EY 4224 / RW1) (Sphingomonas wittichii): Swit_5035, Hydroxypyruvate/pyruvate aldolase (A0A9J9HGY6; experimental)
